MNXR156186: Transport of Estriol

Reaction: H(+) [side 1] + 16alpha,17beta-estriol [side 2] + ADP [side 1] + phosphate [side 1] = 16alpha,17beta-estriol [side 1] + ATP [side 1] + H2O [side 1]
Mass and charge balanced. Transport between compartments.
Compounds:
- H(+) (MNXM1; mnx:PROTON), H, charge 1, SMILES [H+]
- 16alpha,17beta-estriol (MNXM2673; chebi:27974), C18H24O3, charge 0, SMILES C[C@]12CC[C@@H]3C4=C(C=C(O)C=C4)CC[C@H]3[C@@H]1C[C@@H](O)[C@@H]2O
- ADP (MNXM40333; chebi:456216), C10H12N5O10P2, charge -3, SMILES NC1=NC=NC2=C1N=CN2[C@@H]1O[C@H](COP(=O)([O-])OP(=O)([O-])[O-])[C@@H](O)[C@H]1O
- phosphate (MNXM9; chebi:43474), HO4P, charge -2, SMILES [H]OP(=O)([O-])[O-]
- ATP (MNXM3; chebi:30616), C10H12N5O13P3, charge -4, SMILES NC1=NC=NC2=C1N=CN2[C@@H]1O[C@H](COP(=O)([O-])OP(=O)([O-])OP(=O)([O-])[O-])[C@@H](O)[C@H]1O
- H2O (WATER; mnx:WATER), H2O, charge 0, SMILES [H]O[H]

The same reaction in each source database:
- BiGG ESTRIOLATP (Transport of Estriol): ADP C10H12N5O10P2 [cytosol] + H+ [cytosol] + Phosphate [cytosol] + Estriol c [extracellular] = ATP C10H12N5O13P3 [cytosol] + H2O H2O [cytosol] + Estriol c [cytosol]
- VMH ESTRIOLATP: Water [cytosol] + ATP [cytosol] + estriol [cytosol] => h [cytosol] + ADP [cytosol] + hydrogenphosphate [cytosol] + estriol [extracellular]
